14 reactions in ModelSEED biochemistry, ordered through shared intermediates.

1. 2 NADPH + 2 O2 + 2 H+ + Tetrahomomethionine => 3 H2O + 2 NADP + CO2 + 7-Methylthioheptanaldoxime
  tetrahomomethionine,NADPH:oxygen oxidoreductase (N-hydroxylating, decarboxylating), rxn14305; EC 1.14.13.-
2. O2 + 7-Methylthioheptanaldoxime + Reduced flavin <=> H2O + H+ + Flavin + 7-methylthioheptanonitrile oxide
  unnamed reaction, rxn45509
3. NADPH + H+ + 7-methylthioheptanonitrile oxide => H2O + NADP + 7-Methylthioheptanaldoxime
  RXN-11417.c, rxn21802
4. 2 O2 + Tetrahomomethionine + 2 Reduced flavin <=> 3 H2O + CO2 + 2 H+ + 2 Flavin + 7-Methylthioheptanaldoxime
  unnamed reaction, rxn46186
5. GSH + 7-methylthioheptanonitrile oxide => H2O + 7-methylthioheptylhydroximoyl-glutathione
  RXN-11425.c, rxn21814
6. H2O + 7-methylthioheptylhydroximoyl-glutathione <=> L-Glutamate + 7-methylthioheptylhydroximoyl-cysteinylglycine
  RXN-11433.c, rxn21822; dG'0 -3.6 +/- 0.7 kcal/mol (eQuilibrator)
7. H2O + 7-methylthioheptylhydroximoyl-cysteinylglycine <=> H+ + L-Serylglycine + 7-methylthioheptylhydroximate
  RXN-11441.c, rxn21831
8. 7-methylthioheptylhydroximate + UDP-GLUCOSE => UDP + 6-methylthiohexyldesulfoglucosinolate
  RXNQT-4326.c, rxn27050; EC 2.4.1.195
9. 3-phosphoadenylylsulfate + 6-methylthiohexyldesulfoglucosinolate <=> Adenosine 3-5-bisphosphate + H+ + Glucolesquerellin
  RXNQT-4331.c, rxn27057; EC 2.8.2.-
10. Glucolesquerellin <=> 6-methylsulfinylhexyl glucosinolate
  RXNQT-4336.c, rxn27062
11. H2O + S-7-methylthioheptylhydroximoyl-L-cysteine => NH3 + Pyruvate + H+ + 7-methylthioheptylhydroximate
  RXNQT-4321.c, rxn27043; EC 4.4.1.-
12. UDP-glucose + 7-methylthioheptylhydroximate => UDP + 6-methylthiohexyldesulfoglucosinolate
  RXNQT-4326.c.metaexp.CPD-12575, rxn37541; EC 2.4.1.195
13. NADPH + O2 + H+ + Glucolesquerellin => H2O + NADP + 6-methylsulfinylhexyl glucosinolate
  unnamed reaction, rxn41495; EC 1.14.13.237
14. H2O + 7-methylthioheptylhydroximoyl-cysteinylglycine <=> Glycine + S-7-methylthioheptylhydroximoyl-L-cysteine
  unnamed reaction, rxn44540; dG'0 -2.4 +/- 0.6 kcal/mol (eQuilibrator)

Name of this MetaCyc pathway: glucosinolate biosynthesis from tetrahomomethionine
Classes: Glucosinolate Biosynthesis; Nitrogen-Containing Glucoside Biosynthesis; Nitrogen-Containing Secondary Compound Biosynthesis; Secondary Metabolite Biosynthesis